Silver nanoparticles on the cell stress response pathways
A Current Overview of the Biological and Cellular Effects of Nanosilver. Shana J. Cameron, et al. Int J Mol Sci. 2018 Jul;19(7):2030. PMC6073671, Figure 1

Effects of silver nanoparticles on the cell stress response pathways. Smaller sized nanosilver (~10 nm diameter) enters the cell either through being taken up into endosomes/lysosomes by endocytosis or through simple diffusion across the cell membrane (potentially due to induced lipid peroxidation and disruption of the plasma membrane). Larger sized nanosilver or large aggregates of nanosilver cannot enter the cell by these means, but can instead activate various receptor-mediated signalling mechanisms, such as through PAK, MAPK, and PP2A. Increased lipid peroxidation causes increased LDH release from the cell due to cell membrane damage. Nanosilver treatment results in an increase in reactive oxygen species (ROS), and the extrinsic apoptotic pathway may be induced. The levels of reduced glutathione (GSH), superoxide dismutase (SOD), and catalase (CAT) are affected and an increase in oxidative stress response gene expression occurs. In the nucleus, an increase may occur in genotoxicity (DNA damage, DNA base oxidation, DNA adducts, DNA strand breaks, and chromosomal aberrations) and epigenetic changes (DNA methylation, various histone tail modifications, and changes in non-coding RNA expression), potentially in a transient manner. Mitochondrial dysfunction, decreased mitochondrial membrane potential, decreased ATP production, and mitochondrial-mediated intrinsic apoptosis may also occur. As well, nanosilver treatment increases the protein and gene expression levels of p53, leading to anti-cancer effects. High dose nanosilver treatment disrupts endoplasmic reticulum (ER) homeostasis and induces the ER stress response through activated PERK, ATF-6, and IRE-1α, and their respective pathways. Contact between the ER and the mitochondria increases with nanosilver treatment, and increased transfer of calcium from the ER to the mitochondria occurs, resulting in increased calcium levels in the mitochondria.

Possible Homo sapiens genes, matched automatically to the figure's text: BCL2, PTEN, ATF4, XBP1, CAT, ATF6
